# 20S proteasome subunit alpha 7
KEGG ortholog K02727
Symbol: PSMA3
EC: 3.4.25.1

[Pathways]
Proteasome (map03050)
Alzheimer disease (map05010)
Parkinson disease (map05012)
Amyotrophic lateral sclerosis (map05014)
Huntington disease (map05016)
Spinocerebellar ataxia (map05017)
Prion disease (map05020)
Pathways of neurodegeneration - multiple diseases (map05022)

[Functional classification]
KEGG Orthology (KO) > Brite Hierarchies > Protein families: metabolism > Peptidases and inhibitors
KEGG Orthology (KO) > Brite Hierarchies > Protein families: genetic information processing > Proteasome
Enzymes > 3. Hydrolases > 3.4  Acting on peptide bonds (peptidases) > 3.4.25  Threonine endopeptidases > 3.4.25.1  proteasome endopeptidase complex
Peptidases and inhibitors > Threonine peptidases > Family T1: proteasome family
Proteasome > Eukaryotic proteasome > Core particles (20S proteasome) > alpha type subunits

[Genes in model organisms]
Homo sapiens (human): PSMA3
Mus musculus (house mouse): Psma3
Drosophila melanogaster (fruit fly): Prosalpha7
Caenorhabditis elegans (nematode): pas-7
Saccharomyces cerevisiae (budding yeast): PRE10
Arabidopsis thaliana (thale cress): PAG1
Rattus norvegicus (rat): Psma3
Danio rerio (zebrafish): psma3
Schizosaccharomyces pombe (fission yeast): pre10
Oryza sativa japonica (Japanese rice): OsJ_03826, 4339169

[Cross-references]
COG: COG0638

[References]
Touitou R et al. A degradation signal located in the C-terminus of p21WAF1/CIP1 is a binding site for the C8 alpha-subunit of the 20S proteasome. EMBO J 20:2367-75 (2001) doi:10.1093/emboj/20.10.2367
Tamura T et al. Molecular cloning and sequence analysis of cDNAs for five major subunits of human proteasomes (multi-catalytic proteinase complexes). Biochim Biophys Acta 1089:95-102 (1991) PMID:2025653
